# (25R)-26-hydroxycholest-4-en-3-one,reduced-[2Fe-2S]-ferredoxin:oxygen oxidoreductase [(25R)-26-oxocholest-4-en-3-one forming]
KEGG reaction R11359

Equation
(25R)-26-Hydroxycholest-4-en-3-one + 2 Reduced [2Fe-2S] ferredoxin + Oxygen <=> (25R)-26-Oxocholest-4-en-3-one + 2 Oxidized [2Fe-2S] ferredoxin + 2 H2O

Compounds
* H2O (C00001, H2O)
* Oxygen (C00007, O2)
* (25R)-26-Hydroxycholest-4-en-3-one (C21303, C27H44O2)
* (25R)-26-Oxocholest-4-en-3-one (C21305, C27H42O2)
* Reduced [2Fe-2S] ferredoxin (C22150)
* Oxidized [2Fe-2S] ferredoxin (C22151)

Substrate-product pairs
* (25R)-26-Hydroxycholest-4-en-3-one / (25R)-26-Oxocholest-4-en-3-one (RC00099)

Enzymes
* cholest-4-en-3-one 26-monooxygenase [(25R)-3-oxocholest-4-en-26-oate forming] (EC 1.14.15.28)

Orthologs
* cholest-4-en-3-one 26-monooxygenase (CYP142, K16046)

Comment
* the second step of three-step reaction (see R11361, R11358+R11359+R11360)

Cross-references
* RHEA: 43919
